rpl3 (ZFIN:ZDB-GENE-030131-1291)
GO-CAM causal activity model. Organism: Danio rerio.

Annotated activities:
- rpl3 acts causally upstream of or within exocrine pancreas development [PMID 22872088]